MNXR173356: 1-Methyladenosine ribohydrolase

Reaction: beta-D-ribofuranose (MNXM3548) + 1-methyladenine (MNXM735901) = 1-methyladenosine (MNXM4237) + H2O (WATER)
Mass and charge balanced.
Compounds:
- beta-D-ribofuranose (MNXM3548; chebi:47002), C5H10O5, charge 0, SMILES OC[C@H]1O[C@@H](O)[C@H](O)[C@@H]1O
- 1-methyladenine (MNXM735901; chebi:18083), C6H7N5, charge 0, SMILES CN1C=NC2=NC=NC2=C1N
- 1-methyladenosine (MNXM4237; chebi:16020), C11H15N5O4, charge 0, SMILES CN1C=NC2=C(N=CN2[C@@H]2O[C@H](CO)[C@@H](O)[C@H]2O)C1=N
- H2O (WATER; mnx:WATER), H2O, charge 0, SMILES [H]O[H]
EC numbers: 3.2.2.13 (1-methyladenosine nucleosidase)

The same reaction in each source database:
- ModelSEED rxn15433 (1-Methyladenosine ribohydrolase; 1-methyladenosine hydrolase; 1-methyladenosine nucleosidase; 1-methyladenosine ribohydrolase; R03885): H2O + 1-Methyladenosine = 1-Methyladenine + beta-D-Ribofuranose
